Organism: Ajellomyces dermatitidis (strain ER-3 / ATCC MYA-2586) (Blastomyces dermatitidis)

Sub-pathway: protein N(6)-(lipoyl)lysine from octanoyl-[acyl-carrier-protein]
Step 2 of 2: Lipoyl synthase, mitochondrial, gene BDCG_05907, UniProt C5GPL2, EC 2.8.1.8
  [[Fe-S] cluster scaffold protein carrying a second [4Fe-4S](2+) cluster] + N(6)-octanoyl-L-lysyl-[protein] + 2 oxidized [2Fe-2S]-[ferredoxin] + 2 S-adenosyl-L-methionine + 4 H(+) = [[Fe-S] cluster scaffold protein] + N(6)-[(R)-dihydrolipoyl]-L-lysyl-[protein] + 4 Fe(3+) + 2 hydrogen sulfide + 2 5'-deoxyadenosine + 2 L-methionine + 2 reduced [2Fe-2S]-[ferredoxin] [RHEA:16585]
  Cofactors: [4Fe-4S] cluster
  Location: Mitochondrion
  Evidence for the pathway: by sequence model

Pathway: protein lipoylation via endogenous pathway (protein modification) in Ajellomyces dermatitidis (strain ER-3 / ATCC MYA-2586) (Blastomyces dermatitidis).
